Reaction: Inositol phosphorylceramide ceramide 2 24C (yeast specific) + 100 H2O = 100 1D-myo-inositol 1-phosphate + 100 Ceramide 2 Phytosphingosinen C240
Not balanced or not checked.
Compounds:
- Inositol phosphorylceramide ceramide 2 24C (yeast specific) (MNXM11886; biggM:ipc224_SC)
- H2O (WATER; mnx:WATER), H2O, charge 0, SMILES [H]O[H]
- 1D-myo-inositol 1-phosphate (MNXM1364687; chebi:58433), C6H11O9P, charge -2, SMILES O=P([O-])([O-])O[C@@H]1[C@H](O)[C@H](O)[C@@H](O)[C@H](O)[C@H]1O
- Ceramide 2 Phytosphingosinen C240 (MNXM2988; biggM:cer2_24)

The same reaction in each source database:
- BiGG: H+ + 1D-myo-Inositol 1-phosphate + Ceramide 2  Phytosphingosinen C240  C42H85NO4 = H2O H2O + 0.01 Inositol phosphorylceramide  ceramide 2  24C   yeast specific C4800H9500N100O1200P100

Names: Inositol phosphorylceramide ceramide 2 24C phospholipase C

Source identifiers: BiGG IPC224PLC_SC
MetaNetX MNXR143172
